PDK3 (pyruvate dehydrogenase kinase 3)
Homo sapiens, iPTMnet

Substrates (phosphorylation sites) (2):
- PDHA1 (pyruvate dehydrogenase E1 subunit alpha 1): S232 (HPRD); S293 (HPRD); S293 (neXtProt); S300 (neXtProt); S293 (UniProt); S300 (UniProt); PMID 15302935, 18088087, 18212344, 18691976, 18767875, 19415658, 20058876, 20068231, 20166139, 11485553, 11486000, 12676647
- PDHA2 (pyruvate dehydrogenase E1 subunit alpha 2): S291 (neXtProt); S291 (SIGNOR); S291 (UniProt); S298 (UniProt); PMID 16436377
